Reaction: NADH (MNXM10) + Dihydroceramide (homo sapiens) (MNXM1108385) + O2 (MNXM735438) = Ceramide (homo sapiens) (MNXM1103817) + NAD(+) (MNXM8) + 2 H2O (WATER)
Not balanced or not checked.
Compounds:
- NADH (MNXM10; chebi:57945), C21H27N7O14P2, charge -2, SMILES NC(=O)C1=CN([C@@H]2O[C@H](COP(=O)([O-])OP(=O)([O-])OC[C@H]3O[C@@H](N4C=NC5=C4N=CN=C5N)[C@H](O)[C@@H]3O)[C@@H](O)[C@H]2O)C=CC1
- Dihydroceramide (homo sapiens) (MNXM1108385; biggM:dhcrm_hs), C19H38NO3*, charge 0, SMILES [*]C(=O)N[C@@H](CO)[C@H](O)CCCCCCCCCCCCCCC
- O2 (MNXM735438; chebi:15379), O2, charge 0, SMILES O=O
- Ceramide (homo sapiens) (MNXM1103817; biggM:crm_hs), C19H36NO3*, charge 0, SMILES [*]C(=O)N[C@@H](CO)[C@H](O)/C=C/CCCCCCCCCCCCC
- NAD(+) (MNXM8; chebi:57540), C21H26N7O14P2, charge -1, SMILES NC(=O)C1=CC=C[N+]([C@@H]2O[C@H](COP(=O)([O-])OP(=O)([O-])OC[C@H]3O[C@@H](N4C=NC5=C4N=CN=C5N)[C@H](O)[C@@H]3O)[C@@H](O)[C@H]2O)=C1
- H2O (WATER; mnx:WATER), H2O, charge 0, SMILES [H]O[H]

The same reaction in each source database:
- BiGG: 2 H2O H2O + Nicotinamide adenine dinucleotide + Ceramide (homo sapiens) = H+ + Nicotinamide adenine dinucleotide - reduced + O2 O2 + Dihydroceramide (homo sapiens)

Names: RE2675C

Source identifiers: BiGG RE2675C_1
MetaNetX MNXR162473
